A mathematical model

Compartments: Infected Cell (size 1); CD4+ to Th 17 (size 1); MACROPHAGE (size 1); NUCLEUS (size 1); ENDOPLASMIC RETICULUM (size 1); GOLGI COMPLEX (size 1)

Species
- LPG [Infected Cell]: symbol mw6aabbff5_5e14_4cb4_8e8c_027d792c6c64; initial 5000; fixed
- TLR4/6 [Infected Cell]: symbol mw350e4448_427f_44b6_917d_5dbd2f616129; initial 5000; fixed
- TLR complex: symbol mw51d61318_4a05_4f5d_a06d_cda8240e8378; in Infected Cell; initial 5000
- MyD88 [Infected Cell]: symbol mw441bc1fb_7f96_4a01_8b91_30c717f07250; initial 15000
- IRAK1/4 [Infected Cell]: symbol mw8cd6cd74_ff4f_4237_ac66_06ccd47fe919; initial 9960
- TRAF6 [Infected Cell]: symbol mwaabd8100_dbec_4ada_89be_d66e1e2c1e70; initial 9960
- TAK1 [Infected Cell]: symbol mw38a0cd70_77c0_42ec_94d9_30b9531524a4; initial 9999
- NEMO complex [Infected Cell]: symbol mwee9aefc5_c4e0_4bc8_bf9c_2bf1eb57e4aa; initial 9999
- NF-KB [Infected Cell]: symbol mwdb824aab_110a_478a_9007_ee1bafc9a4a0; initial 10000
- IL-6 [Infected Cell]: symbol mw7188166f_2ecd_4424_b408_44d02be5fed4; initial 15000; fixed
- IL-1B: symbol mw933929b6_5ada_465e_9b51_b2e99f461dfb; in Infected Cell; initial 15000; fixed
- IL-23: symbol mwbc0b4d0c_32b2_4514_b314_5d1ea3fb9ecd; in Infected Cell; initial 15000; fixed
- Inflammatory Cytokine Genes: symbol mwff98169b_8370_40b4_8ae6_91da20b7a11b; in Infected Cell; initial 15000
- IL-1R: symbol mwf63a732f_ef0a_4789_b9e9_2f21925d9aeb; in Infected Cell; initial 15000; fixed
- IL-1complex: symbol mwc664b26e_710d_4957_b672_66a0b04dc591; in Infected Cell; initial 15000
- IL23R-IL12RB1: symbol mw8c2c4e36_d18d_4943_bcff_7018f4264dd1; in CD4+ to Th 17; initial 15000; fixed
- IL6R-GP130: symbol mw77dc14d1_2305_4a89_8ec1_dd8e4caffd5e; in CD4+ to Th 17; initial 15000; fixed
- IL23 complex: symbol mw70f1bbdd_81aa_4386_bb10_f9d5475f6e8f; in CD4+ to Th 17; initial 15000
- IL-6 COMPLEX: symbol mwd0bde5f5_1d86_47d9_bdcc_d4b16dedcbe1; in CD4+ to Th 17; initial 15000
- JAK2/TYK2 [CD4+ to Th 17]: symbol mw0ed2dbbb_d17f_4e71_8936_afbda5204e96; initial 14983
- JAK1/2 [CD4+ to Th 17]: symbol mwb8e7b844_480e_4b4a_a60e_7a22c381ef97; initial 15000
- STAT3 [CD4+ to Th 17]: symbol mw6c78e9b3_6abd_436f_a32c_655893bb785f; initial 30000
- RORgt: symbol mw2b3916f5_6cf5_4a5e_a0a3_bdc9e017cfc3; in CD4+ to Th 17; initial 30000
- IL17 gene: symbol mw216e700c_7d7b_4257_979b_ce4f450c69eb; in CD4+ to Th 17; initial 30000
- IL-17A/F: symbol mwcd6311d1_ffdb_40a8_b662_deb0406b97e4; in CD4+ to Th 17; initial 30000; fixed
- SATB1 [CD4+ to Th 17]: symbol mw9e2438fa_5833_4e0b_a2cd_ec91413855ea; initial 14984
- BHLEHE40 [CD4+ to Th 17]: symbol mwb8b2852d_717a_4547_9850_6eb5a9d4b1b1; initial 15000
- GMCSF [CD4+ to Th 17]: symbol mwd99e42cb_132d_4a3b_8701_5c95600de582; initial 14900
- PD1: symbol mw17d0f1cf_1d67_4895_9bf5_d88fd30d581d; in CD4+ to Th 17; initial 0
- Abnormal immune function: symbol mw857c0b92_f438_4281_bb3f_0b922bcdab26; in CD4+ to Th 17; initial 0
- rorgt Gene: symbol mw9d11e8ee_71f2_4317_9941_56b7d2e06360; in CD4+ to Th 17; initial 30000
- IL6R/GP130: symbol mw402c10ec_3f16_44d3_ae33_2515f9e92026; in MACROPHAGE; initial 15000; fixed
- IL6 COMPLEX: symbol mw7054f393_3d8d_4258_9281_1c20351b9119; in MACROPHAGE; initial 15000
- JAK1/2 [MACROPHAGE]: symbol mwbf3c0eee_997e_420d_af9a_cefcdd15d478; initial 15000
- IL-17RA/C: symbol mw2f53a966_15ad_453a_97a2_9d9e6cbc53aa; in MACROPHAGE; initial 30000; fixed
- IL-17 complex: symbol mw8592cd6f_afe8_4945_9038_8cb720e08a17; in MACROPHAGE; initial 29900
- ACT1: symbol mwf9463ef0_3892_4ba9_88ee_a17b605f6211; in MACROPHAGE; initial 30000
- TRAF6 [MACROPHAGE]: symbol mwea44af9f_0e0c_46c1_badc_4808164d562b; initial 29800
- LPG-TLR complex: symbol mwf043fde4_7f33_4439_a85e_d2364185ce99; in MACROPHAGE; initial 5000
- TLR4/6 [MACROPHAGE]: symbol mw6d899e81_1e8b_4268_8ba1_7a015d8ff772; initial 5000; fixed
- STAT3 [MACROPHAGE]: symbol mwdf7b31e0_0a0e_427a_85f5_dfa690a20841; initial 15000
- LPG [MACROPHAGE]: symbol mw2354cba1_ad4d_412e_91f6_6dc0e3d63d27; initial 5000; fixed
- MyD88 [MACROPHAGE]: symbol mwb2b55ad0_5fd2_47ec_821b_b141d50536dc; initial 5000
- IRAK1/4 [MACROPHAGE]: symbol mwcc62e42e_3b3b_4ae0_83e9_f8660d646f99; initial 5000
- TAK1 [MACROPHAGE]: symbol mw02b50bc8_7158_4ea5_a878_ae4f7ba181ad; initial 29700
- NEMO complex [MACROPHAGE]: symbol mw8872d2b3_795d_4831_8bc1_a87e2fae66b2; initial 29700
- MAPKK3: symbol mwcf9298d0_04ba_43b8_806d_f26238dee573; in MACROPHAGE; initial 29700
- MEK1/2: symbol mwd16438b8_bac4_41c9_828e_522a56319baf; in MACROPHAGE; initial 29770
- ERK: symbol mw885b9fda_7e1a_4d1a_9180_512c8332d16e; in MACROPHAGE; initial 29700
- IL-23R/IL-12RB1: symbol mw0e460b47_363f_47ec_aa6d_45f8baea41e6; in MACROPHAGE; initial 15000; fixed
- IL-23 complex: symbol mwd9d9d514_6f24_4cc8_bfdf_feb3caa134b9; in MACROPHAGE; initial 15000
- JAK2/TYK2 [MACROPHAGE]: symbol mw08a98e04_fd53_4dce_8ea4_4989bdfa59fe; initial 15000
- SATB1 [MACROPHAGE]: symbol mwe7a77008_15e2_49ab_bf5d_461c0a13ff8c; initial 15000
- Sphingosine-1-phosphate: symbol mw78a2a4ed_36b1_4f8c_bae2_fe06dbe3548b; in MACROPHAGE; initial 19000
- SPHK: symbol mweff41cbc_34a3_4993_aa34_179d61a7e0f4; in MACROPHAGE; initial 29700
- Sphingosine [MACROPHAGE]: symbol mw499652f5_a4b4_4664_ba50_208865c564c2; initial 19000
- IL-6 [MACROPHAGE]: symbol mwba60d087_bebf_47c9_863f_3384f6c4d2e1; initial 60000
- CXCL: symbol mw1a20f807_e182_438c_9d14_afb82fa83c8c; in MACROPHAGE; initial 60000
- IL-1b: symbol mwf17e3a03_5f09_4ffb_9dbc_7f571d453f1c; in MACROPHAGE; initial 60000
- GMCSF [MACROPHAGE]: symbol mw174c6036_d5a1_413e_824b_5686c2080931; initial 79000
- S1PRs: symbol mw6c95423e_18ac_4828_a2cb_82a765b17656; in MACROPHAGE; initial 15000
- SOCS3: symbol mw8adbeaef_f304_4312_a4b5_a8fbf12fda48; in MACROPHAGE; initial 800
- SATB1 [NUCLEUS]: symbol mw7f00a17d_20b0_401c_bc14_ddbbafbb81f9; initial 15000
- BHLEHE40 [NUCLEUS]: symbol mw7c5b956a_6ed0_4536_96b7_2d9a63b57f15; initial 20000
- NF-KB [NUCLEUS]: symbol mw27fe84ca_652c_429f_8ff6_7b39aa76a515; initial 29450
- SPHK Genes: symbol mwb54ed2c0_8c56_445c_87dc_3297495bcb51; in NUCLEUS; initial 29700
- AP1: symbol mw03b8af8a_e79d_4001_95f4_0a85d3a7ccea; in NUCLEUS; initial 29700
- STAT3 [NUCLEUS]: symbol mw50c7ce0b_dc37_41c1_a2b2_b5e0ca90a393; initial 15000
- C/EBP BETA: symbol mwb996b103_ae72_42ce_879e_3a7a78c91832; in NUCLEUS; initial 29000
- Inflammatory cytokine genes: symbol mw206507a8_49d3_4b89_8767_b96e224682c5; in NUCLEUS; initial 60000
- S1PR Gene: symbol mw5b840e2d_377b_422a_9e21_3233425a594b; in NUCLEUS; initial 15000
- SOCS3 Gene: symbol mwb7616ef9_a5be_45c9_8572_c601a3c59614; in NUCLEUS; initial 800
- Serine+Palmitoyl-Co-A: symbol mwe927edaa_61ac_43f5_bbe9_e04309e5c2cb; in ENDOPLASMIC RETICULUM; initial 6000
- SPT: symbol mw16de9af2_a0f1_4b82_bd48_a5df40d9c259; in ENDOPLASMIC RETICULUM; initial 6000
- 3-Ketospinganine: symbol mwb1689b15_07fb_4ba3_9d6c_c0e061ba0fa7; in ENDOPLASMIC RETICULUM; initial 6000
- KDSR: symbol mwade41172_2eb1_4f17_be8b_51109cebb9c1; in ENDOPLASMIC RETICULUM; initial 7000
- Sphinganine: symbol mw7ca74f31_ff02_4a31_adfe_c9fe6b32ae1a; in ENDOPLASMIC RETICULUM; initial 11000
- Dihydroceremide: symbol mw7f91d0ba_7a1b_4467_bb3c_5515977989d5; in ENDOPLASMIC RETICULUM; initial 15000
- CS: symbol mwba0cb123_917d_46e2_bc06_d686d855f180; in ENDOPLASMIC RETICULUM; initial 11000
- Ceremide [ENDOPLASMIC RETICULUM]: symbol mw1253d51e_bce3_46b3_816b_a5f928d854b4; initial 15000
- DEGS: symbol mw92e1d6e3_f787_4e9a_bd20_71a0ffd48838; in ENDOPLASMIC RETICULUM; initial 15000
- Ceremide [GOLGI COMPLEX]: symbol mw04c28f28_be89_46a4_bf8c_806e15643fe8; initial 15000
- nCDase: symbol mwfdd6433b_91a4_4dc9_b845_68cb6067fece; in GOLGI COMPLEX; initial 15000
- Sphingosine [GOLGI COMPLEX]: symbol mwaaf1f32e_c518_4e2e_aef3_976d2c23d1a7; initial 19000

Reactions
1. reaction_1: LPG [Infected Cell] + TLR4/6 [Infected Cell] => TLR complex
   rate = mw63367911_5a19_411a_93d0_4b560c509ddc * mw6aabbff5_5e14_4cb4_8e8c_027d792c6c64 * mw350e4448_427f_44b6_917d_5dbd2f616129
   with mw63367911_5a19_411a_93d0_4b560c509ddc (kForward) = 2e-06 1/(molecule*second)
2. reaction_2: TLR complex => MyD88 [Infected Cell]
   rate = mwa167c038_4611_416a_a1ea_c6a5ccbd7efc * mw51d61318_4a05_4f5d_a06d_cda8240e8378 / (mw8c0d35e9_4894_4196_9e35_65ed710c7d1b + mw51d61318_4a05_4f5d_a06d_cda8240e8378)
   with mwa167c038_4611_416a_a1ea_c6a5ccbd7efc (Vm) = 50.2 molecule/second, mw8c0d35e9_4894_4196_9e35_65ed710c7d1b (Km) = 25.1 molecule
3. reaction_3: MyD88 [Infected Cell] => IRAK1/4 [Infected Cell]
   rate = mw11b3c1e7_afe5_48e2_898e_03861605c4f0 * mw441bc1fb_7f96_4a01_8b91_30c717f07250 / (mw35d0a9e7_2a67_4288_a4bd_06f92d470f2d + mw441bc1fb_7f96_4a01_8b91_30c717f07250)
   with mw11b3c1e7_afe5_48e2_898e_03861605c4f0 (Vm) = 160 molecule/second, mw35d0a9e7_2a67_4288_a4bd_06f92d470f2d (Km) = 80 molecule
4. reaction_5: TRAF6 [Infected Cell] => TAK1 [Infected Cell]
   rate = mw6682828d_4941_4a50_b483_5433e411b387 * mwaabd8100_dbec_4ada_89be_d66e1e2c1e70 / (mw5b6d025a_a8cb_4c9a_9ff7_646fdea3bcd5 + mwaabd8100_dbec_4ada_89be_d66e1e2c1e70)
   with mw6682828d_4941_4a50_b483_5433e411b387 (Vm1) = 100.5 molecule/second, mw5b6d025a_a8cb_4c9a_9ff7_646fdea3bcd5 (Km1) = 50.1 molecule
5. reaction_6: TAK1 [Infected Cell] => NEMO complex [Infected Cell]
   rate = mw14dd8804_2dd5_44c1_8e50_cd83dc658f91 * mw38a0cd70_77c0_42ec_94d9_30b9531524a4 / (mw324a5cea_a858_43f6_b7ba_e6c0f1a2c51a + mw38a0cd70_77c0_42ec_94d9_30b9531524a4)
   with mw14dd8804_2dd5_44c1_8e50_cd83dc658f91 (Vm1) = 100.5 molecule/second, mw324a5cea_a858_43f6_b7ba_e6c0f1a2c51a (Km1) = 50.1 molecule
6. reaction_8: Inflammatory Cytokine Genes + NF-KB [Infected Cell] => IL-1B + IL-23 + IL-6 [Infected Cell] + NF-KB [Infected Cell]
   rate = mwc832d109_54d2_46f7_a5ec_63f2e9ca3518 * mwff98169b_8370_40b4_8ae6_91da20b7a11b^mwe9cf0070_4d03_4de1_9c62_8cd29207f9c1 / (mw4da3b08c_fba9_4489_b63b_d683077d99d4 + mwff98169b_8370_40b4_8ae6_91da20b7a11b^mwe9cf0070_4d03_4de1_9c62_8cd29207f9c1)
   with mwc832d109_54d2_46f7_a5ec_63f2e9ca3518 (Vm) = 160 molecule/second, mw4da3b08c_fba9_4489_b63b_d683077d99d4 (Km) = 80 molecule, mwe9cf0070_4d03_4de1_9c62_8cd29207f9c1 (n) = 1
7. reaction_9: IL-1R + IL-1B => IL-1complex
   rate = mwf23d465d_b141_40a9_9aae_02202770c65a * mwf63a732f_ef0a_4789_b9e9_2f21925d9aeb * mw933929b6_5ada_465e_9b51_b2e99f461dfb
   with mwf23d465d_b141_40a9_9aae_02202770c65a (kForward1) = 6.67e-07 1/(molecule*second)
8. reaction_10: IL-1complex => MyD88 [Infected Cell]
   rate = mw551d7f53_3d04_47b1_8ea4_ea0bd5aaee46 * mwc664b26e_710d_4957_b672_66a0b04dc591
   with mw551d7f53_3d04_47b1_8ea4_ea0bd5aaee46 (kForward1) = 0.038 1/second
9. reaction_11: IL-6 [Infected Cell] + IL6R-GP130 => IL-6 COMPLEX
   rate = mwbfcb9784_9835_4f51_ae37_8e7bb9cafe59 * mw7188166f_2ecd_4424_b408_44d02be5fed4 * mw77dc14d1_2305_4a89_8ec1_dd8e4caffd5e
   with mwbfcb9784_9835_4f51_ae37_8e7bb9cafe59 (kForward1) = 6.68e-07 1/(molecule*second)
10. reaction_12: IL-6 [Infected Cell] + IL6R/GP130 => IL6 COMPLEX
   rate = mwe8b04841_b8c8_44cb_9a84_ee35783b168e * mw7188166f_2ecd_4424_b408_44d02be5fed4 * mw402c10ec_3f16_44d3_ae33_2515f9e92026
   with mwe8b04841_b8c8_44cb_9a84_ee35783b168e (kForward1) = 6.68e-07 1/(molecule*second)
11. reaction_13: IL-23 + IL23R-IL12RB1 => IL23 complex
   rate = mw4ffa4ed0_f0c5_40da_9556_a1faf60b4a74 * mwbc0b4d0c_32b2_4514_b314_5d1ea3fb9ecd * mw8c2c4e36_d18d_4943_bcff_7018f4264dd1
   with mw4ffa4ed0_f0c5_40da_9556_a1faf60b4a74 (kForward1) = 6.68e-07 1/(molecule*second)
12. reaction_14: IL23 complex => JAK2/TYK2 [CD4+ to Th 17]
   rate = mw2e22d9a4_89de_43cd_864f_8a3c89e5afc9 * mw70f1bbdd_81aa_4386_bb10_f9d5475f6e8f / (mw6d99b6bb_abdb_472c_a9a1_c8c4bbafbccf + mw70f1bbdd_81aa_4386_bb10_f9d5475f6e8f)
   with mw2e22d9a4_89de_43cd_864f_8a3c89e5afc9 (Vm1) = 150.5 molecule/second, mw6d99b6bb_abdb_472c_a9a1_c8c4bbafbccf (Km1) = 75.2 molecule
13. reaction_15: IL6 COMPLEX => JAK1/2 [MACROPHAGE]
   rate = mw0d948e57_fa6e_4f0d_9c4c_0ebfff605d7e * mw7054f393_3d8d_4258_9281_1c20351b9119 / (mw5c004d0d_39b2_4fed_bd81_245cb8d8eca1 + mw7054f393_3d8d_4258_9281_1c20351b9119)
   with mw0d948e57_fa6e_4f0d_9c4c_0ebfff605d7e (Vm1) = 151 molecule/second, mw5c004d0d_39b2_4fed_bd81_245cb8d8eca1 (Km1) = 76 molecule
14. reaction_16: IL-6 COMPLEX => JAK1/2 [CD4+ to Th 17]
   rate = mw0694c24d_17d9_4129_8ce4_b03c93c8f155 * mwd0bde5f5_1d86_47d9_bdcc_d4b16dedcbe1 / (mw178fbbd1_50cc_49c5_8da4_c6cab17409bb + mwd0bde5f5_1d86_47d9_bdcc_d4b16dedcbe1)
   with mw0df8d6de_7c9c_4e74_b561_5a5a6d8eaba4 (kForward1) = 1 molecule/second, mw0694c24d_17d9_4129_8ce4_b03c93c8f155 (Vm1) = 152 molecule/second, mw178fbbd1_50cc_49c5_8da4_c6cab17409bb (Km1) = 76.3 molecule
15. reaction_17: JAK1/2 [CD4+ to Th 17] => STAT3 [CD4+ to Th 17]
   rate = mw464340f2_700d_4d85_8578_1382d8ae351d * mwb8e7b844_480e_4b4a_a60e_7a22c381ef97 / (mw9c3276d0_3fc3_41ed_aa24_56279ac160b2 + mwb8e7b844_480e_4b4a_a60e_7a22c381ef97)
   with mw464340f2_700d_4d85_8578_1382d8ae351d (Vm1) = 151.2 molecule/second, mw9c3276d0_3fc3_41ed_aa24_56279ac160b2 (Km1) = 76 molecule
16. reaction_18: JAK2/TYK2 [CD4+ to Th 17] => STAT3 [CD4+ to Th 17]
   rate = mw86fc4711_1540_4af6_ab1b_6d6c1c8f0541 * mw0ed2dbbb_d17f_4e71_8936_afbda5204e96 / (mw05c4294c_317d_41c5_85d1_147746224cdb + mw0ed2dbbb_d17f_4e71_8936_afbda5204e96)
   with mw86fc4711_1540_4af6_ab1b_6d6c1c8f0541 (Vm1) = 150 molecule/second, mw05c4294c_317d_41c5_85d1_147746224cdb (Km1) = 75 molecule
17. reaction_20: RORgt + IL17 gene => IL-17A/F + IL17 gene + RORgt
   rate = mw85e4c06c_ed83_4534_8cb4_a93ea2fff2fd * mw216e700c_7d7b_4257_979b_ce4f450c69eb^mwf5555ed9_ab4f_45db_8c50_789f4674af03 / (mw71fc83b2_24b9_400d_b58b_d0309348b6d7 + mw216e700c_7d7b_4257_979b_ce4f450c69eb^mwf5555ed9_ab4f_45db_8c50_789f4674af03)
   with mw85e4c06c_ed83_4534_8cb4_a93ea2fff2fd (Vm1) = 700 molecule/second, mwf5555ed9_ab4f_45db_8c50_789f4674af03 (n1) = 1, mw71fc83b2_24b9_400d_b58b_d0309348b6d7 (Kp1) = 350 molecule
18. reaction_22: IL-17 complex => ACT1
   rate = mw18f88265_00e6_4080_b7bf_2cbe0ed18768 * mw8592cd6f_afe8_4945_9038_8cb720e08a17 / (mw6b1b9943_f8f7_49b5_beed_e370d21bf96f + mw8592cd6f_afe8_4945_9038_8cb720e08a17)
   with mw18f88265_00e6_4080_b7bf_2cbe0ed18768 (Vm1) = 300 molecule/second, mw6b1b9943_f8f7_49b5_beed_e370d21bf96f (Km1) = 150 molecule
19. reaction_23: ACT1 => TRAF6 [MACROPHAGE]
   rate = mw0c28bfe8_036c_40b4_9e50_42cb93a65dda * mwf9463ef0_3892_4ba9_88ee_a17b605f6211 / (mw42e44987_5db7_4778_afb5_12833e3972bb + mwf9463ef0_3892_4ba9_88ee_a17b605f6211)
   with mw0c28bfe8_036c_40b4_9e50_42cb93a65dda (Vm1) = 300 molecule/second, mw42e44987_5db7_4778_afb5_12833e3972bb (Km1) = 150 molecule
20. reaction_24: JAK1/2 [MACROPHAGE] => STAT3 [MACROPHAGE]
   rate = mw67a2bd53_14b4_48a7_a51b_e936940b0588 * mwbf3c0eee_997e_420d_af9a_cefcdd15d478 / (mw5fde7990_6521_46a2_91f8_97aa9c2f3c39 + mwbf3c0eee_997e_420d_af9a_cefcdd15d478)
   with mw67a2bd53_14b4_48a7_a51b_e936940b0588 (Vm1) = 151 molecule/second, mw5fde7990_6521_46a2_91f8_97aa9c2f3c39 (Km1) = 75 molecule
21. reaction_25: LPG [MACROPHAGE] + TLR4/6 [MACROPHAGE] => LPG-TLR complex
   rate = mw744a411d_e5d5_4785_b8c8_77e399648c38 * mw2354cba1_ad4d_412e_91f6_6dc0e3d63d27 * mw6d899e81_1e8b_4268_8ba1_7a015d8ff772
   with mw744a411d_e5d5_4785_b8c8_77e399648c38 (kForward1) = 2e-06 1/(molecule*second)
22. reaction_26: LPG-TLR complex => MyD88 [MACROPHAGE]
   rate = mw453e39d8_5cf7_4963_a418_5c55a6a15608 * mwf043fde4_7f33_4439_a85e_d2364185ce99 / (mwea67875e_dec5_4e7f_abe6_108b3409d051 + mwf043fde4_7f33_4439_a85e_d2364185ce99)
   with mw453e39d8_5cf7_4963_a418_5c55a6a15608 (Vm1) = 50.3 molecule/second, mwea67875e_dec5_4e7f_abe6_108b3409d051 (Km1) = 25 molecule
23. reaction_27: MyD88 [MACROPHAGE] => IRAK1/4 [MACROPHAGE]
   rate = mw8612efe5_ecdf_44ff_84ae_cb69e7cd9dee * mwb2b55ad0_5fd2_47ec_821b_b141d50536dc / (mw87b4900c_237d_4087_8425_38f108b421cb + mwb2b55ad0_5fd2_47ec_821b_b141d50536dc)
   with mw8612efe5_ecdf_44ff_84ae_cb69e7cd9dee (Vm1) = 50.3 molecule/second, mw87b4900c_237d_4087_8425_38f108b421cb (Km1) = 25 molecule
24. reaction_4: IRAK1/4 [Infected Cell] => TRAF6 [Infected Cell]
   rate = mw902ef613_674c_41e5_8a65_198821c56017 * mw8cd6cd74_ff4f_4237_ac66_06ccd47fe919 / (mw8c001c0e_6039_4f8e_aa8d_3b4c5564a379 + mw8cd6cd74_ff4f_4237_ac66_06ccd47fe919)
   with mw902ef613_674c_41e5_8a65_198821c56017 (Vm1) = 100 molecule/second, mw8c001c0e_6039_4f8e_aa8d_3b4c5564a379 (Km1) = 50 molecule
25. reaction_21: IL-17RA/C + IL-17A/F => IL-17 complex
   rate = mwc8cf9a62_1262_41c9_bad1_441ae43acf2e * mw2f53a966_15ad_453a_97a2_9d9e6cbc53aa * mwcd6311d1_ffdb_40a8_b662_deb0406b97e4
   with mwc8cf9a62_1262_41c9_bad1_441ae43acf2e (kForward1) = 3.326e-07 1/(molecule*second)
26. reaction_28: IRAK1/4 [MACROPHAGE] => TRAF6 [MACROPHAGE]
   rate = mw7183d65c_aec6_4e32_ba96_42b3a1f374ba * mwcc62e42e_3b3b_4ae0_83e9_f8660d646f99 / (mwfdbf1093_2d37_4f75_abc9_4fca0c0355b8 + mwcc62e42e_3b3b_4ae0_83e9_f8660d646f99)
   with mw7183d65c_aec6_4e32_ba96_42b3a1f374ba (Vm1) = 50 molecule/second, mwfdbf1093_2d37_4f75_abc9_4fca0c0355b8 (Km1) = 25 molecule
27. reaction_29: TRAF6 [MACROPHAGE] => TAK1 [MACROPHAGE]
   rate = mw0d6d7924_2b70_4ef9_93b6_a9c0e352ed91 * mwea44af9f_0e0c_46c1_badc_4808164d562b / (mw7710cd7d_e870_458c_84f0_dda1e5faa76b + mwea44af9f_0e0c_46c1_badc_4808164d562b)
   with mw0d6d7924_2b70_4ef9_93b6_a9c0e352ed91 (Vm1) = 300 molecule/second, mw7710cd7d_e870_458c_84f0_dda1e5faa76b (Km1) = 150 molecule
28. reaction_30: TAK1 [MACROPHAGE] => NEMO complex [MACROPHAGE]
   rate = mw6cc3ffbe_633f_4f81_8b7a_a572f363edaa * mw02b50bc8_7158_4ea5_a878_ae4f7ba181ad / (mw8a33f1d6_9176_4d3f_b957_d7600b31567a + mw02b50bc8_7158_4ea5_a878_ae4f7ba181ad)
   with mw6cc3ffbe_633f_4f81_8b7a_a572f363edaa (Vm1) = 300 molecule/second, mw8a33f1d6_9176_4d3f_b957_d7600b31567a (Km1) = 150 molecule
29. reaction_32: TRAF6 [MACROPHAGE] => MAPKK3
   rate = mw49616c00_c6eb_47e5_b382_ca6e1b31bc5d * mwea44af9f_0e0c_46c1_badc_4808164d562b / (mwb265e21f_930c_4bba_9baa_395392bfc7c9 + mwea44af9f_0e0c_46c1_badc_4808164d562b)
   with mw49616c00_c6eb_47e5_b382_ca6e1b31bc5d (Vm1) = 300 molecule/second, mwb265e21f_930c_4bba_9baa_395392bfc7c9 (Km1) = 150 molecule
30. reaction_33: MAPKK3 => MEK1/2
   rate = mw1884c6a3_9168_4d81_bac0_f6b0aa8ca60d * mwcf9298d0_04ba_43b8_806d_f26238dee573 / (mwf86746dc_97d9_44cf_be26_d2d62609754b + mwcf9298d0_04ba_43b8_806d_f26238dee573)
   with mw1884c6a3_9168_4d81_bac0_f6b0aa8ca60d (Vm1) = 300 molecule/second, mwf86746dc_97d9_44cf_be26_d2d62609754b (Km1) = 150 molecule
31. reaction_34: MEK1/2 => ERK
   rate = mw3562414e_69d3_4acb_9138_cf877b1b7378 * mwd16438b8_bac4_41c9_828e_522a56319baf / (mw7d643a23_ca2b_457d_b0a9_8044e589abc9 + mwd16438b8_bac4_41c9_828e_522a56319baf)
   with mw3562414e_69d3_4acb_9138_cf877b1b7378 (Vm1) = 300.2 molecule/second, mw7d643a23_ca2b_457d_b0a9_8044e589abc9 (Km1) = 150.1 molecule
32. reaction_35: IL-23 complex => JAK2/TYK2 [MACROPHAGE]
   rate = mw3e381d60_c232_4adc_8642_7ff1fe7db46b * mwd9d9d514_6f24_4cc8_bfdf_feb3caa134b9 / (mwb31da5ac_364a_4532_b501_0f624d1999c4 + mwd9d9d514_6f24_4cc8_bfdf_feb3caa134b9)
   with mw3e381d60_c232_4adc_8642_7ff1fe7db46b (Vm1) = 151 molecule/second, mwb31da5ac_364a_4532_b501_0f624d1999c4 (Km1) = 75.5 molecule
33. reaction_37: JAK2/TYK2 [MACROPHAGE] => SATB1 [MACROPHAGE]
   rate = mw6494e384_aaf6_4dd3_856a_1c8388b6db5e * mw08a98e04_fd53_4dce_8ea4_4989bdfa59fe / (mw52c33370_e79e_4dad_82a0_b1f2614fc279 + mw08a98e04_fd53_4dce_8ea4_4989bdfa59fe)
   with mw6494e384_aaf6_4dd3_856a_1c8388b6db5e (Vm1) = 151 molecule/second, mw52c33370_e79e_4dad_82a0_b1f2614fc279 (Km1) = 75.5 molecule
34. reaction_38: SATB1 [MACROPHAGE] => SATB1 [NUCLEUS]
   rate = mw8772cb3e_5a2d_47ff_8958_745588aa402b * mwe7a77008_15e2_49ab_bf5d_461c0a13ff8c
   with mw8772cb3e_5a2d_47ff_8958_745588aa402b (kForward1) = 0.01 1/second
35. reaction_41: NF-KB [NUCLEUS] + SPHK Genes => SPHK + NF-KB [NUCLEUS]
   rate = mw1af2927c_8de1_4aab_b393_e0a615be5c42 * mwb54ed2c0_8c56_445c_87dc_3297495bcb51^mw9d8b3086_6c77_48d9_a1bc_45c3a49e6ce0 / (mw441dd35e_4fdc_4a22_aaa1_c5d216f41890 + mwb54ed2c0_8c56_445c_87dc_3297495bcb51^mw9d8b3086_6c77_48d9_a1bc_45c3a49e6ce0)
   with mw1af2927c_8de1_4aab_b393_e0a615be5c42 (Vm1) = 360 molecule/second, mw9d8b3086_6c77_48d9_a1bc_45c3a49e6ce0 (n1) = 1, mw441dd35e_4fdc_4a22_aaa1_c5d216f41890 (Kp1) = 180 molecule
36. reaction_43: Serine+Palmitoyl-Co-A + SPT => 3-Ketospinganine + SPT
   rate = mw8f35c767_ad11_4a52_a072_7d34fa40fdb8 * mwe927edaa_61ac_43f5_bbe9_e04309e5c2cb / (mw1f2dab0b_b5fb_4496_af2a_6e0b2be011b8 + mwe927edaa_61ac_43f5_bbe9_e04309e5c2cb)
   with mw8f35c767_ad11_4a52_a072_7d34fa40fdb8 (Vm1) = 70 molecule/second, mw1f2dab0b_b5fb_4496_af2a_6e0b2be011b8 (Km1) = 35 molecule
37. reaction_42: 3-Ketospinganine + KDSR => Sphinganine + KDSR
   rate = mw3a1ca78a_19a6_4f40_abbb_0f189e4552ca * mwb1689b15_07fb_4ba3_9d6c_c0e061ba0fa7 / (mwa6f55221_f5d0_4c23_8825_f9d15d16a30d + mwb1689b15_07fb_4ba3_9d6c_c0e061ba0fa7)
   with mw3a1ca78a_19a6_4f40_abbb_0f189e4552ca (Vm1) = 120 molecule/second, mwa6f55221_f5d0_4c23_8825_f9d15d16a30d (Km1) = 60 molecule
38. reaction_44: Sphinganine + CS => Dihydroceremide + CS
   rate = mw0136e07b_6da3_479b_b773_38fc140b01c2 * mw7ca74f31_ff02_4a31_adfe_c9fe6b32ae1a / (mwd1b28786_446e_491e_b81f_603d0fe48dea + mw7ca74f31_ff02_4a31_adfe_c9fe6b32ae1a)
   with mw0136e07b_6da3_479b_b773_38fc140b01c2 (Vm1) = 150.5 molecule/second, mwd1b28786_446e_491e_b81f_603d0fe48dea (Km1) = 75 molecule
39. reaction_45: Dihydroceremide + DEGS => Ceremide [ENDOPLASMIC RETICULUM] + DEGS
   rate = mwe109f22e_44ad_444c_97c6_0d25021d2c4c * mw7f91d0ba_7a1b_4467_bb3c_5515977989d5 / (mw0ec749a2_fee5_44f4_bd2c_8e19da65d1c5 + mw7f91d0ba_7a1b_4467_bb3c_5515977989d5)
   with mwe109f22e_44ad_444c_97c6_0d25021d2c4c (Vm1) = 150 molecule/second, mw0ec749a2_fee5_44f4_bd2c_8e19da65d1c5 (Km1) = 75 molecule
40. reaction_46: Ceremide [ENDOPLASMIC RETICULUM] => Ceremide [GOLGI COMPLEX]
   rate = mwae3dbe98_cfe3_4ae0_9215_cce389c9afe8 * mw1253d51e_bce3_46b3_816b_a5f928d854b4
   with mwae3dbe98_cfe3_4ae0_9215_cce389c9afe8 (kForward1) = 0.01 1/second
41. reaction_47: Ceremide [GOLGI COMPLEX] + nCDase => Sphingosine [GOLGI COMPLEX] + nCDase
   rate = mwace4dc92_66a7_44c6_a062_0564c1bb0647 * mw04c28f28_be89_46a4_bf8c_806e15643fe8 / (mw8ae8938c_ccdd_4b04_a3a8_c1d3de569dc3 + mw04c28f28_be89_46a4_bf8c_806e15643fe8)
   with mwace4dc92_66a7_44c6_a062_0564c1bb0647 (Vm1) = 200 molecule/second, mw8ae8938c_ccdd_4b04_a3a8_c1d3de569dc3 (Km1) = 100 molecule
42. reaction_48: Sphingosine [GOLGI COMPLEX] => Sphingosine [MACROPHAGE]
   rate = mw1a67d3f9_e3c9_409b_a68c_b4b586203c06 * mwaaf1f32e_c518_4e2e_aef3_976d2c23d1a7
   with mw1a67d3f9_e3c9_409b_a68c_b4b586203c06 (kForward1) = 0.01 1/second
43. reaction_49: Sphingosine [MACROPHAGE] + SPHK => Sphingosine-1-phosphate + SPHK
   rate = mw15bcee29_0650_4e50_9788_83072c594226 * mw499652f5_a4b4_4664_ba50_208865c564c2 / (mwf0dfc7a1_89a5_4ed0_b635_b1e30de59659 + mw499652f5_a4b4_4664_ba50_208865c564c2)
   with mw15bcee29_0650_4e50_9788_83072c594226 (Vm1) = 500.5 molecule/second, mwf0dfc7a1_89a5_4ed0_b635_b1e30de59659 (Km1) = 250.5 molecule
44. reaction_50: ERK => AP1
   rate = mwb193a878_0a45_464f_a196_23ab495e5dd7 * mw885b9fda_7e1a_4d1a_9180_512c8332d16e / (mwf07b7089_84d8_4fc2_a8a4_5af0ae4b6825 + mw885b9fda_7e1a_4d1a_9180_512c8332d16e)
   with mwb193a878_0a45_464f_a196_23ab495e5dd7 (Vm1) = 300 molecule/second, mwf07b7089_84d8_4fc2_a8a4_5af0ae4b6825 (Km1) = 150 molecule
45. reaction_53: JAK2/TYK2 [CD4+ to Th 17] => SATB1 [CD4+ to Th 17]
   rate = mwb526557a_9f35_4fc0_abd1_be53971be889 * mw0ed2dbbb_d17f_4e71_8936_afbda5204e96 / (mw473ffdf0_167c_4db2_9e5a_b5a7b017c4b5 + mw0ed2dbbb_d17f_4e71_8936_afbda5204e96)
   with mwb526557a_9f35_4fc0_abd1_be53971be889 (Vm1) = 150.6 molecule/second, mw473ffdf0_167c_4db2_9e5a_b5a7b017c4b5 (Km1) = 75.2 molecule
46. reaction_56: STAT3 [MACROPHAGE] => STAT3 [NUCLEUS]
   rate = mw52281855_f391_40d3_af9f_a984bbfe3f40 * mwdf7b31e0_0a0e_427a_85f5_dfa690a20841
   with mw52281855_f391_40d3_af9f_a984bbfe3f40 (kForward1) = 0.01 1/second
47. reaction_51: SATB1 [CD4+ to Th 17] + BHLEHE40 [CD4+ to Th 17] => GMCSF [CD4+ to Th 17] + SATB1 [CD4+ to Th 17]
   rate = mwfda4b0b0_4901_4e0e_9140_153afb525963 * mwb8b2852d_717a_4547_9850_6eb5a9d4b1b1^mw372d4eab_05a0_4a10_ae6d_70233366e01e / (mw10826496_1220_41a5_a6c4_71ab0c42c2e2 + mwb8b2852d_717a_4547_9850_6eb5a9d4b1b1^mw372d4eab_05a0_4a10_ae6d_70233366e01e)
   with mwfda4b0b0_4901_4e0e_9140_153afb525963 (Vm1) = 152.8 molecule/second, mw372d4eab_05a0_4a10_ae6d_70233366e01e (n1) = 1, mw10826496_1220_41a5_a6c4_71ab0c42c2e2 (Kp1) = 75 molecule
48. reaction_54: TAK1 [MACROPHAGE] => C/EBP BETA
   rate = mw650c9088_799e_407d_8773_1a1fee49700c * mw02b50bc8_7158_4ea5_a878_ae4f7ba181ad / (mw0ccabdff_445c_4b1c_997b_fdf5153fbe7e + mw02b50bc8_7158_4ea5_a878_ae4f7ba181ad)
   with mw650c9088_799e_407d_8773_1a1fee49700c (Vm1) = 300 molecule/second, mw0ccabdff_445c_4b1c_997b_fdf5153fbe7e (Km1) = 150 molecule
49. reaction_55: NF-KB [NUCLEUS] + AP1 + C/EBP BETA + Inflammatory cytokine genes => CXCL + IL-6 [MACROPHAGE] + IL-1b + GMCSF [MACROPHAGE] + NF-KB [NUCLEUS] + AP1 + C/EBP BETA
   rate = mwf55a2479_f733_4b68_9490_cb862b4e40ba * mw206507a8_49d3_4b89_8767_b96e224682c5^mw361a329b_ec03_4653_86cd_6a4dc07517b3 / (mw4c5f56de_5f70_4c11_9a19_0a352f2283e5 + mw206507a8_49d3_4b89_8767_b96e224682c5^mw361a329b_ec03_4653_86cd_6a4dc07517b3)
   with mwf55a2479_f733_4b68_9490_cb862b4e40ba (Vm1) = 700 molecule/second, mw361a329b_ec03_4653_86cd_6a4dc07517b3 (n1) = 1, mw4c5f56de_5f70_4c11_9a19_0a352f2283e5 (Kp1) = 350 molecule
50. reaction_39: SATB1 [NUCLEUS] + BHLEHE40 [NUCLEUS] => GMCSF [MACROPHAGE] + SATB1 [NUCLEUS]
   rate = mw7d844aa9_11e2_4e7f_8bdc_e61dac78883c * mw7c5b956a_6ed0_4536_96b7_2d9a63b57f15^mw9ab43642_85bc_44d0_a569_2fe06ac0712e / (mw725c5b4a_f291_43f6_8a4f_61a49468fd3a + mw7c5b956a_6ed0_4536_96b7_2d9a63b57f15^mw9ab43642_85bc_44d0_a569_2fe06ac0712e)
   with mw7d844aa9_11e2_4e7f_8bdc_e61dac78883c (Vm1) = 220 molecule/second, mw9ab43642_85bc_44d0_a569_2fe06ac0712e (n1) = 1, mw725c5b4a_f291_43f6_8a4f_61a49468fd3a (Kp1) = 110 molecule
51. reaction_40: STAT3 [NUCLEUS] + S1PR Gene => S1PRs + STAT3 [NUCLEUS]
   rate = mw06385dae_cab3_407e_9c93_0e045568f885 * mw5b840e2d_377b_422a_9e21_3233425a594b^mwf6692f98_482e_4a1b_8f2a_258a4b668be4 / (mw2347b974_0091_4c67_a9d0_41b7f0030729 + mw5b840e2d_377b_422a_9e21_3233425a594b^mwf6692f98_482e_4a1b_8f2a_258a4b668be4)
   with mw06385dae_cab3_407e_9c93_0e045568f885 (Vm1) = 151 molecule/second, mwf6692f98_482e_4a1b_8f2a_258a4b668be4 (n1) = 1, mw2347b974_0091_4c67_a9d0_41b7f0030729 (Kp1) = 75 molecule
52. reaction_52: PD1 + SATB1 [CD4+ to Th 17] => Abnormal immune function + SATB1 [CD4+ to Th 17]
   rate = mw7e52b279_8718_489a_b70d_f90e016de9d2 * mw17d0f1cf_1d67_4895_9bf5_d88fd30d581d / ((mwc1b643bc_cfbb_43a4_9cd4_ba24e466717f + mw17d0f1cf_1d67_4895_9bf5_d88fd30d581d) * (1 + mw9e2438fa_5833_4e0b_a2cd_ec91413855ea / mw2983de5c_c34b_4bdd_a831_2bd5a2c05cbe))
   with mw7e52b279_8718_489a_b70d_f90e016de9d2 (Vm) = 1600 molecule/second, mwc1b643bc_cfbb_43a4_9cd4_ba24e466717f (Km) = 2000 molecule, mw2983de5c_c34b_4bdd_a831_2bd5a2c05cbe (Ki) = 1800 molecule
53. reaction_57: SOCS3 Gene + STAT3 [NUCLEUS] => SOCS3 + STAT3 [NUCLEUS]
   rate = mw0122f71a_9143_4f27_b37d_f7ccc83c46d8 * mwb7616ef9_a5be_45c9_8572_c601a3c59614^mw79d1eb8c_18d6_46d3_90d5_cc139031a6ef / (mw8bbd1ffd_c9bd_413e_8085_9a4091f44df4 + mwb7616ef9_a5be_45c9_8572_c601a3c59614^mw79d1eb8c_18d6_46d3_90d5_cc139031a6ef)
   with mw0122f71a_9143_4f27_b37d_f7ccc83c46d8 (Vm) = 9 molecule/second, mw79d1eb8c_18d6_46d3_90d5_cc139031a6ef (n) = 1, mw8bbd1ffd_c9bd_413e_8085_9a4091f44df4 (Km) = 4.5 molecule
54. reaction_7: NEMO complex [Infected Cell] => NF-KB [Infected Cell]
   rate = mw4e1323c8_f937_4c52_a81e_2e86ea5a7c9b * mwee9aefc5_c4e0_4bc8_bf9c_2bf1eb57e4aa / (mw42b31378_cdbd_4775_8684_27d7944b6763 + mwee9aefc5_c4e0_4bc8_bf9c_2bf1eb57e4aa)
   with mw4e1323c8_f937_4c52_a81e_2e86ea5a7c9b (Vm) = 100.5 molecule/second, mw42b31378_cdbd_4775_8684_27d7944b6763 (Km) = 50.25 molecule
55. reaction_31: NEMO complex [MACROPHAGE] => NF-KB [NUCLEUS]
   rate = mw14bb7794_677b_4cd2_b7ef_c2950f46e6d2 * mw8872d2b3_795d_4831_8bc1_a87e2fae66b2 / (mw3b78a86f_d7aa_47f2_b8cd_992a8062b8ca + mw8872d2b3_795d_4831_8bc1_a87e2fae66b2)
   with mw14bb7794_677b_4cd2_b7ef_c2950f46e6d2 (Vm) = 296 molecule/second, mw3b78a86f_d7aa_47f2_b8cd_992a8062b8ca (Km) = 148 molecule
56. reaction_19: rorgt Gene + STAT3 [CD4+ to Th 17] => RORgt + STAT3 [CD4+ to Th 17]
   rate = mwde2d9686_2af9_4314_a5f4_e20d04704ab5 * mw9d11e8ee_71f2_4317_9941_56b7d2e06360^mwf080b36c_2140_4d8c_b32f_53d92397d2a4 / (mwf821c98e_0bfe_4c5e_a2c3_79b6fd712617 + mw9d11e8ee_71f2_4317_9941_56b7d2e06360^mwf080b36c_2140_4d8c_b32f_53d92397d2a4)
   with mwde2d9686_2af9_4314_a5f4_e20d04704ab5 (Vm) = 315 molecule/second, mwf080b36c_2140_4d8c_b32f_53d92397d2a4 (n) = 1, mwf821c98e_0bfe_4c5e_a2c3_79b6fd712617 (Km) = 157.5 molecule
57. reaction_36: IL-23 + IL-23R/IL-12RB1 => IL-23 complex
   rate = mwa64e30b3_4f00_411d_adf0_451276392722 * mwbc0b4d0c_32b2_4514_b314_5d1ea3fb9ecd * mw0e460b47_363f_47ec_aa6d_45f8baea41e6
   with mwa64e30b3_4f00_411d_adf0_451276392722 (kForward) = 6.68e-07 1/(molecule*second)

This is Immunological Model of sphingolipids with IL-6/IL-17/IL-23 in L. major infection (BioModels MODEL2301110001).

Publication: PMID 36494028

In diseased state, we demonstrated that increase in production of sphingosine-1-phosphate and overexpression of IL-6,lL-17 and IL-23 with SATB1 leads to disease progression.
Publication: Decoding systems immunological model of sphingolipids with IL-6/IL-17/IL-23 axes in L. major infection | Shailza Singh, Diksha Jawale, Shweta Khandibharad | Biochim Biophys Acta Mol Cell Biol Lipids , 2/ 2023 , Volume 1868 , Issue 2 , pages: 17 , PubMed ID: 36494028 | National Centre for Cell Science, Pune | IL-6, IL-17, IL-23 and IL-1β are the crucial cytokines controlling inflammatory and immune response during L. major infection. During cutaneous leishmaniasis, an important T helper cell type CD4+ Th17 subset plays a deterministic role in lesion formation through channelling infected macrophages and production of IL-1β, IL-6, IL-23 and IFN-γ. Ceramide derived sphingosine precursors may assist in pro-inflammatory cytokine response. However, the role of these metabolites in inflammation with pleiotropic pro-inflammatory cytokines in L. major infection is unknown. The present study indicates IL-6/IL-17/IL-23 and SPHK1-S1P-S1PRs signaling axes with the overexpression of SATB1 aiding in disease progression. Targeting SATB1 might modulate the secretion of pro-inflammatory cytokines and abnormal immune functioning, thereby killing the intracellular parasite. Systems immunological methods assisted in a step towards identifying the key to the mystery of crucial components and serving as an approach for therapeutic intervention in L. major infection